A biosynthetic gene cluster
Organism: uncultured Prochloron sp. (NCBI taxon 259942)
Biosynthetic class: ribosomal, RiPP (RiPP type Cyanobactin)
Locus: EU290743.1. Evidence linking the locus to the compound: Heterologous expression
Annotation: completeness complete, quality questionable.

Genes, in cluster order
- truE2 (ACA04495.1): TruE2. predicted role: biosynthetic; domains TIGR03678, cyanobactin_precursor

References: PMID 18425112

This cluster makes patellin 6, trunkamide (MIBiG BGC0000478).

Compounds
- patellin 6: C50H74N8O9S, 962.5299 Da; SMILES C[C@H]([C@H]1C(=O)N[C@H](C2=N[C@@H](CS2)C(=O)N[C@H](C(=O)N[C@H](C(=O)N3CCC[C@H]3C(=O)N[C@H](C(=O)N4CCC[C@H]4C(=O)N1)C(C)C)CC5=CC=CC=C5)[C@@H](C)OC(C)(C)C=C)C(C)C)OC(C)(C)C=C; database ids pubchem:10350938
- trunkamide: C43H63N7O8S, 837.4459 Da; SMILES CC[C@H](C)[C@H]1C(=O)N[C@H](C(=O)N2CCC[C@H]2C(=O)N[C@H](C3=N[C@@H](CS3)C(=O)N[C@H](C(=O)N[C@H](C(=O)N1)COC(C)(C)C=C)[C@@H](C)OC(C)(C)C=C)CC4=CC=CC=C4)C; bioactivity: cytotoxic; database ids pubchem:9811230